all-trans-Heptaprenyl diphosphate (cpd02590) in ModelSEED biochemistry

formula C35H57O7P2, charge -3, mass 652.0; SMILES CC(C)=CCC/C(C)=C/CC/C(C)=C/CC/C(C)=C/CC/C(C)=C/CC/C(C)=C/CC/C(C)=C/COP(=O)([O-])OP(=O)([O-])[O-]; InChIKey LSJLEXWXRKTZAJ-YUIIPXGZSA-K

Synonyms: (2E,6E,10E,14E,18E,22E)-3,7,11,15,19,23,27-heptamethyloctacosa-2,6,10,14,18,22,26-heptaen-1-yl diphosphate; all-trans-heptaprenyl diphosphate trianion

KEGG C04216; MetaCyc ALL-TRANS-HEPTAPRENYL-DIPHOSPHATE; ChEBI 58206; BiGG hepdp

Formed in:
- Isopentenyldiphosphate + Farnesylfarnesylgeraniol => PPi + all-trans-Heptaprenyl diphosphate + (-)-beta-Phellandrene (rxn03890, EC 2.5.1.11)
- Isopentenyldiphosphate + all-trans-Hexaprenyl diphosphate => PPi + all-trans-Heptaprenyl diphosphate (rxn03891, EC 2.5.1.-, 2.5.1.30)
- Isopentenyldiphosphate + Farnesylfarnesylgeraniol => PPi + all-trans-Heptaprenyl diphosphate (rxn06941, EC 2.5.1.11)
- 4 Isopentenyldiphosphate + Farnesyldiphosphate => 4 PPi + all-trans-Heptaprenyl diphosphate (rxn16108, EC 2.5.1.30)
- 3 Isopentenyldiphosphate + Geranylgeranyl diphosphate => 3 PPi + all-trans-Heptaprenyl diphosphate (rxn21842, EC 2.5.1.-)
- H2O [inside] + ATP [inside] + all-trans-Heptaprenyl diphosphate [inside] => ADP [inside] + Phosphate [inside] + H+ [inside] + all-trans-Heptaprenyl diphosphate [outside] (rxn37982, EC 3.6.3.1)
Consumed in:
- NAD + 1-4-Dihydroxy-2-naphthoate + all-trans-Heptaprenyl diphosphate <=> NADH + CO2 + PPi + H+ + 2dmmq7 (rxn05267)
- Isopentenyldiphosphate + all-trans-Heptaprenyl diphosphate => PPi + Farnesylfarnesylgeraniol (rxn12008, EC 2.5.1.-)
- H+ + 1-4-Dihydroxy-2-naphthoate + all-trans-Heptaprenyl diphosphate => CO2 + PPi + DMKH2-7 (rxn21343, EC 2.5.1.74)
- 4-Hydroxybenzoate + all-trans-Heptaprenyl diphosphate => PPi + 3-heptaprenyl-4-hydroxybenzoate (rxn21733, EC 2.5.1.39)
- all-trans-Heptaprenyl diphosphate => PPi + tetraprenyl-beta-curcumene (rxn23598, EC 4.2.3.-, 4.2.3.130)
- all-trans-Heptaprenyl diphosphate => PPi + beta-heptaprene (rxn45553)
- all-trans-Heptaprenyl diphosphate + DL-Glyceryl 1-phosphate <=> PPi + 3-heptaprenyl-sn-glycero-1-phosphate (rxn50198)